# Ubx (Ultrabithorax)

Organism: Drosophila melanogaster
Source: DroID transcription factor to gene interactions

Targets from REDfly-18-JAN-11 (9):
- Antp (Antennapedia)
- Cpr47Ee (Cuticular protein 47Ee)
- Dll (Distal-less)
- dpp (decapentaplegic)
- FBgn0003888
- kn (knot)
- salm (spalt major)
- tsh (teashirt)
- Ubx (Ultrabithorax)

Targets from modENCODE-24-JAN-11 (2373):
RpL13, Rox8, Gbeta76C, Ptpmeg, MED8, CG4360, CG5793, CG15111, RfC38, Myt1, CG33217, Kap-alpha1, CG10214, CCT3, CG2972, mtTFB2, Exo84, Uba1, CG11723, aurA, CG8833, CG17574, CG34140, CG43394, Dbct,
Sec61alpha, Dd, Dso2, PNUTS, Slc25A46a, DnaJ-60, RpS14b, CG31908, pasi2, CR10102, CG12659, AP-2alpha, dop, pds5, eas, CG10628, Oscillin, CG1785, CG30120, Droj2, CG4596, CG32640, Sld5, CG5808, Pex11ab,
RpL7A, eIF4H1, stwl, Atg16, Aladin, CG5516, Rpn9, Pex13, oaf, Ibf2, CG8132, ghi, RasGAP1, CG11141, CG14803, Sec24AB, cm, Rab8, bsk, achi, Ire1, CG4294, Dredd, CSN3, CG33169,
Gnptab, rg, CG7728, vls, Rab4, CG9467, Z600, Tim9a, eIF3c, CG8243, CG5098, CG10324, Stt3B, CG1750, disp, Arms, sni, CG32641, AdipoR, Etl1, Axn, Nup98-96, CG7367, Pgant35A, ttv,
FBgn0036999, fzr, Rpt3R, MED30, CG15386, Cfp1, Rtel1, Hmt4-20, l(2)k05819, Stim, Ccm3, SNF4Agamma, COX7AL, myo, Coq9, ReepA, pad, Psa, CG5569, galla-1, APC4, ubl, ND-51, RhoGAP93B, RpL12,
Pisd, CG10903, Lsm12a, CG6066, mbf1, CG15027, Hrb98DE, CG34308, CG9951, CG6686, ArgRS-m, CG30016, CG3735, CG34117, Rb97D, CG17078, Blos2, MTF-1, E(Pc), Nmt, CG8765, CG4045, Taf13, CG4281, CG10338,
gfzf, Adk2, vnc, Brr2, GATAd, Tbc1d22, Alg7, CG18596, phr, La, CG15484, APP-BP1, CG32163, PIG-P, FBgn0050007, papi, Taf4, RpLP2, NiPp1, BRWD3, Oda, Graf, ms(3)K81, Elp4, Tsen2,
Fit1, Dyrk3, CG12935, ari-1, CG8187, Patsas, daed, CG7849, MICU1, CycE, Caper, CG33695, spn-A, Cortactin, pea, Upf3, numb, RagC-D, Rab10, FBgn0031912, Meics, Kdm5, l(3)73Ah, Pgls, CG18094,
CG7156, CG17776, mRpL28, TyrRS, corto, Pect, Neos, Nnp-1, shv, RpL28, Ras85D, RnrS, RhoGAP54D, Gapdh2, nSMase, Fibp, CG42258, cni, Set8, CG12877, CG11791, Myo31DF, eIF3e, l(3)psg2, rgr,
stck, fra, CG34231, RpL6, hop, Naa15-16, CG9386, CG31955, Fur1, Dysb, crok, wdn, CG31021, CG12974, tyf, Ppt1, CG31156, defl, CG12341, Actn, CG10802, CG13364, AspRS, Xe7, MED26,
Vps4, Atg17, CG14352, VhaM9.7-b, slv, Nph, CG17260, phol, HDAC4, Atu, FBgn0015324, mi, CG6984, CG31211, CG6144, CG16952, Svip, AP-1sigma, CG11076, anox, BckdhA, Bro, Naxe, CG17985, Galk,
CG10973, Polr1D, ssp2, Atg13, SNRPG, Hsp110, CG2906, rut, CG42553, Suv3, Ced-12, CG31998, FBgn0021818, CG14322, CG13690, FBgn0033356, CG30094, RhoBTB, scaf6, pn, CG15536, kuk, SCOT, Muted, CG4572,
CG10383, PIG-O, zuc, mahj, E2f2, orb, Mitofilin, Sply, CG8478, Atg6, CG1416, CG17002, CG32147, ND-19, PPP4R2r, Pdk1, Mis12, UQCR-6.4, cl, Rpt3, CG32313, Rab3-GAP, CG42489, CG30491, Madm,
ntc, Sam-S, nesd, Prosap, Ufl1, CG43658, tws, CG30100, BCAS2, Cdk7, nito, CG30161, PGAP1, EndoG, CG8531, Cmpk, ND-15, CG11882, shg, Ns2, CG32832, ATPsyndelta, bwa, vlc, Septin5,
Tudor-SN, HipHop, CG7824, dbo, Arc2, CG15743, Nak, Pp2C1, RhoGAP71E, gammaTub23C, cort, CG31495, sut1, Sec3, Gen, CG6928, CG34228, eIF5B, Cpsf6, CG31523, Pus1, Mppe, MBD-like, Topors, wls,
CG4646, Nrx-IV, CG33108, p, glo, RNF220, Ugalt, Nin, l(2)k01209, FBgn0038035, CG34133, Sf3b1, HemK2, CG6707, babo, CG17202, SecS, Nacalpha, Ddrgk1, rux, Ptp10D, ste24a, wac, Mondo, UQCR-C1,
Cpes, CG13016, FBgn0016700, Polr3F, CG16972, Afti, DppIII, Ypel, kis, CG5726, pnt, CG9795, CG15706, loco, Axud1, Mdh1, CG7029, CG8834, TSG101, mus301, ND-B15, CG4074, Tnpo, CG31715, CG31125,
Mob2, Tmem18, indra, clu, CG8149, Patr-1, PIG-U, slmo, l(1)G0320, CCT2, fzy, CysRS, CtsL4, Git, CG44774, CG32075, mod(mdg4), Trf4-1, CG3253, Cbp20, Glg1, Pop2, CG5641, COX5B, CG17721,
RpS17, Mocs2B, RpL18, Rab23, RpS18, CG8677, RpS28a, VhaSFD, fliI, Nf1, CG33792, Rpp14b, Ibf1, mtm, UQCR-C2, osa, Uqcc1, Socs16D, Gorab, CG14543, CG6923, CG11902, CG18259, bocks, CG10341,
CG31131, Pyroxd1, Cp190, Mst36Fa, PyK, CG12241, CG42724, CG10435, HLH4C, FBgn0031842, CG1463, RN-tre, Pp4-19C, CG6425, ras, CG17486, yem, CG42633, FBgn0028665, Ugt316A1, Prim1, POLDIP2, Spn, spin, RpS14a,
gdl, Use1, Grx3, CG1943, Nhe3, ox, CG34376, mRpS31, l(3)87Df, CG42556, CG12093, bbc, Spase22-23, Phae1, Lint-O, Tnks, frc, mrn, CG10336, CG12909, CG7430, nudE, phtf, CG31688, kune,
vir, Naa40, bves, MRP, CG5478, superdeath, CG4455, Spg7, pcs, Zmynd8, cta, ova, Ranbp21, koi, Srp9, EcR, qless, sotv, CG3534, Su(Tpl), Polr1B, CG13151, Surf1, Cnot4, nudC,
pic, CG31441, CG12948, PSMG1, Fatp1, mRpS30, Itpr, TORIP, hzg, CG3652, Brms1, FBgn0011571, Ubi-p63E, CG14764, Nmd3, CG18476, mfrn, CG3184, Ifrd1, Asator, CG5439, bys, RpLP1, CG10137, CG2765,
slgA, MYPT-75D, FBgn0044510, SMC2, 5PtaseI, Xpd, CG16721, Spt-I, Lztr1, CG15099, CG9609, AnxB9, MED27, CG6951, Ctr1A, mRpS17, CG4287, fs(1)h, JMJD4, 14-3-3epsilon, Rbf, cv, CG8924, CG30183, Sox14,
Taf6, CkIIbeta, CG30379, Try29F, Ttc19, Pi4KIIalpha, CG3156, osi, Aduk, Dgkepsilon, CG15602, Rbcn-3B, Edem1, CG14270, ENGase, CG4645, RpS13, mbc, Rai1, EMC2A, CG17490, CG10804, Mcr, CG1677, Rel,
CG15387, Gabat, rig, Wdr92, Ntmt, Gtpx, CG31109, ave, timeout, RASSF8, Saf-B, IntS6, CG6567, wde, dome, Sse, CG32679, lncRNA:CR32368, Nmda1, nod, stac, CG4880, Leash, CG16865, Ranbp16,
alphaTub84D, Sf3b3, tamo, Adsl, sofe, Tim8, Tbce, MED19, CG6813, CG10669, CG11247, lqf, CG9135, asrij, Tim10, SuUR, Nsun2, Su(P), CG15445, Fim, Mkp, RAF2, dgt2, CG2991, ari-2,
ArfGAP3, rdgBbeta, UGP, Fbxo42, Blos3, CG32576, CG8043, Fcp1, CG34163, PIG-C, ACOX1, Ilk, Paf-AHalpha, CG6180, RpL38, mRpS10, Cdc5, CG11590, Pex3, Pmm2, Nop60B, ohgt, Vps60, Fs(2)Ket, Tsf2,
CG31643, Fdh, CG1513, Smurf, CG7332, Targ3, FBgn0030170, CG9674, Evi5, Nrd1, Rim2, CG30383, CG6999, GNBP3, maf-S, CG42239, Syx1A, Taf8, BCL7-like, c12.1, Arglu1, fl(2)d, CG14054, Pih1D1, CG15012,
CG6788, mld, CG5290, Rrp1, Cadps, retm, gcl, CG17715, CG6511, CG14767, PolD1, CG9953, RpS4, RIC-3, CG7772, ImpE3, CG10286, FBgn0033342, Rab5, CG34174, Rfx, CG2182, mRpS35, CG12379, Ndc1,
CG7394, Lrr47, sws, Tpc1, CG8281, Elys, GluRS-m, CG17328, CG16812, CG8388, Rab6, Eip63E, dgt4, CG6805, CG3107, Tom7, CG8204, CG30373, Psi, CG7218, Crag, Arf4, CG15514, CG40439, spn-B,
CG13850, bbx, TBPH, elm, CG12112, CG42488, pths, Marf, CG11362, Ssb-c31a, IntS3, Larp7, CG17683, IntS14, Sap30, Caf1-55, CG14882, CG32533, Rad1, Sur-8, Als2, CG14995, Art1, RagA-B, ThrRS,
FBgn0267912, CG1824, nmo, tacc, CG32708, Trap1, Srp72, CG34116, fand, Tsen15, CG9577, CG3663, Pp2A-29B, CG15814, Zfrp8, FBgn0039450, CG7276, d4, CG14435, Lst8, CG14464, RpS16, Asx, Nubpl, Noc3,
POSH, CG18731, CG17734, Start1, GCS2alpha, mRpL32, Nipped-A, CG6136, Stt3A, Rga, FBgn0010812, CG32022, CG7656, SmE, Ing5, Ipk1, CG5276, Aef1, TM9SF2, CG16985, CG32176, NANS, CG1344, Anp, sl,
PpD3, AP-2mu, Nse1, subdued, Cals, CG10147, px, FBgn0261606, RpL4, FBgn0262511, Chchd2, Chi, cos, CenG1A, CkIIalpha-i1, Pgam5, Sbat, Pop4, CG13501, Trxr1, CG8892, CG12991, boi, Gug, mib2,
RhoGAP68F, Mybbp1A, eIF2Bbeta, KLHL18, MEP-1, Mrm2, Peritrophin-A, Uch, pbl, CG10194, Cox17, CG30496, bdwf, Fitm, snf, ND-B18, RNaseZ, RhoU, CG14135, Pak, Tsp96F, sordd1, lute, Pex16, Ino80,
Megf8, Coq8, wts, stops, Usp5, Atg2, asRNA:CR42254, ECSIT, Nufip, CG2685, CG5986, CG7785, tko, H, slmb, CG6674, Alg12, CG2124, DENR, FBgn0259704, Dg, CG30389, CG15525, bora, CG2224,
Tao, lok, CG5131, CG9288, CG17841, FBgn0026370, CG8788, spdi, mRpL21, cin, CG8441, Nipped-B, Det, Prosalpha1, Hgsnat, Pitslre, ZIPIC, mRpL18, Hsc20, Art3, rumi, hyd, mRpL23, mRpS21, Ada3,
rib, HGTX, CG7966, Rab3GAP1, CG2017, x16, Mnat9, msi, tral, FIG4, ssp3, CG1492, Mef2, CG4806, dlg1, CG33981, how, CG31751, CycD, CG12811, Rep, GCC185, ZAP3, Kpc2, Syx16,
mRpS7, Adat1, Mipp2, mRpS18A, CstF64, CG18853, COX5A, Trmt61, Vps24, CG42376, Ttc7, CG13029, CG34250, CG9641, Tom20, CG34179, CG12822, hrm, Dhod, CG10098, Phf7, CG8860, coro, Nrt, Rad60,
Nt5c, CG31743, FBgn0052226, CG5214, CG31195, CG15390, CG7130, Septin4, CG13365, Nuak, CG6664, Usp2, Kap3, Ythdf, mr, Usp14, Fadd, TTLL12, CG4927, CG9004, SMC1, smid, Keap1, CG14683, Zn72D,
CG17597, CG31460, Tfb1, LSm7, CG13625, mei-P22, CG15653, BORCS7, RpS20, CG9215, CaBP1, CG33672, CG34313, gpp, CG10979, CG8188, DIP2, CG3434, CG9961, SMSr, mys, CG11927, CG10874, Rpn1, Rca1,
Sumo, WRNexo, mRpL55, dnk, B4, CG1792, yki, Prp16, ncd, Nup43, CG8067, prtp, e(y)3, sau, Fer1HCH, mRpL41, ND-MWFE, RhoGEF2, MCTS1, Mt2, Setx, Tango6, FBgn0037636, Rev1, CG1847,
CG42360, CCT5, RpL36A, smo, RpL35A, RpS27, Pi3K92E, P5CDh1, Spec2, Acyp2, eIF1, Prx6a, CG7943, Usp15-31, wap, RpS15Aa, Msh6, SppL, TMEM216, COX8, unc, aPKC, eEF1beta, Ype, Trs23,
CG32452, SAK, Psf3, jvl, Vps33B, CG15908, dx, CG14339, Hacl, AP-1gamma, Rab40, eIF3m, CG13926, CG15701, COX7B, Cdc50, CG34288, RpL36, Kap-alpha3, CG10465, CG11970, plu, Klc, CG4820, Slmap,
CG3631, capt, Rpn7, Glos, p24-2, ash1, Dic1, Rm62, PIG-L, CG9003, beta4GalNAcTB, beag, CG32767, CCT7, CG6321, Lrrk, CG9662, Hmgcr, Rcc1, Stat92E, Rbp1, fsd, AnxB11, crq, Top1,
Kat60, mRpL42, CG6420, Cap-D3, Pex14, CG6695, cN-IIIB, Uck, Acer, MnM, MME1, CG34316, chm, CG5934, CG14511, Ide, CG9117, barc, Idh3b, RpS7, epsilonCOP, Cenp-C, CG17233, CG4619, Coq4,
CG18764, sbr, Vsp37A, mRpL3, Rrp40, Xrp1, betaGlu, CG14621, CG31875, CG7564, CG9175, wash, CG10948, primo-1, CG17977, brat, Hat1, PolH, Gpat4, par-6, Nipsnap, FBgn0260441, CG10561, dbe, Ssu72,
Xrcc2, mRpS23, CG7601, Su(H), Ctl2, DCTN1-p150, Cdc16, CG33144, CG7950, CG6791, PNKP, Mgat2, PlexB, MESR4, Bap170, eIF4A, Arfip, eEF1gamma, Mtch, spi, CG9992, Gdi, CtsL1, stx, iPLA2-VIA,
eIF2Bgamma, CG1662, gw, COX7AL2, CG9915, Mer, U4-U6-60K, Adck1, Sf3b6, CG10731, me31B, FBgn0032915, Nup44A, Dhdds, rngo, CG9330, Rab30, FBgn0261593, CG4230, Gale, CG42381, CG14442, nbs, CycC, noi,
Tango2, CG10445, Prtl99C, Arl2, Ssrp, CG5377, Polr3G, eIF3b, CG31253, Nhe1, CG3558, DnaJ-H, Vps52, CSN8, Prp39, PTPMT1, Elp2, Lis-1, Dhx15, CG13014, SWIP, CG9084, CG10068, tefu, Bka,
RhoGAP1A, Zip99C, CG3634, Usp12-46, idc, Ptpa, Invadolysin, CG8389, CG6195, Ddx1, DIP1, sturkopf, CenB1A, Rpn6, LSm1, HINT1, CG33230, HDAC6, CG8777, Hinfp, HP5, CG9044, CG8155, mip130, Uros1,
Bap60, bigmax, Nab2, Snapin, Cdk1, Rlb1, Spn27A, CG16986, CDK2AP1, Tip60, CoRest, CG30344, Argp, Ppcs, Mvk, sle, CG8323, row, Dpm1, CG15771, l(3)07882, Sting, Dpm2, lin, peng,
CG31275, CG7065, Ssadh, CG12301, Mvb12, Gmppa, CG10375, mRpL43, PGRP-LD, Sema1a, mRpL35, CG3436, CG7220, sordd2, CG7556, CG31626, CG14667, CG5355, Pgant7, Dph5, CG11248, CG4239, Pxt, unc-119, Tti1,
Pfdn6, Liprin-alpha, CG31141, dgt1, sky, chic, mTTF, mRpL24, mRpL47, bon, EloA, Amun, Hs2st, rho-7, Zyx, Arp2, CG2694, CG42542, Nup358, CG4041, 14-3-3zeta, SLIRP1, FBgn0259705, Hyls1, Scgbeta,
SdhC, Akap200, sgl, Hs6st, Idh3a, Rcd-1, LSm3, car, Ctu1, MED10, alc, CG42238, Nlp, CG7878, Nxt1, c12.2, CG3165, Nup35, rept, CG10376, CG13775, FBXO11, Non2, Prp19, CG5498,
Lrch, Iswi, Dera, TfIIS, CG14641, CG4678, p53, Desat1, SmD1, raptor, B52, RpL13A, mtgo, CG6685, Adar, CG5191, CG15443, CG6712, Rh4, Parg, CG2614, CG8298, Rab39, CG1910, ND-B14.5B,
IntS10, CG10321, Usp16-45, CG5543, CG7275, l(3)04053, CLIP-190, CG7222, CG4849, CG5445, RpL34a, tara, CG10366, Cog3, rswl, Arp3, Tctp, CG10431, CG8032, CG3609, ND-75, shi, PIG-M, Dph1, CG4911,
CG34310, Pink1, CG11050, RpLP0, Tap42, Grp170, SCCRO4, Oseg6, emc, PNPase, mid, Snap24, Pus10, CG8128, M6, mthl1, ATPsynD, eff, lds, CG18542, Hmr, CG7006, CG8176, phr6-4, flw,
TfIIB, Ogg1, Srx, uzip, NC2alpha, Daao1, CG30349, SelR, CG4972, CG15237, CG11679, CG30380, Naus, Fdx2, Br140, nonC, CROT, l(3)L1231, cue, CG14966, cactin, Tango5, gdl-ORF39, CG4751, Sec10,
EMRE, CG10576, Syx8, FBgn0265434, spas, RabX1, TAF1B, CG31122, fs(2)ltoPP43, ND-30, Pbp95, ABCB7, Lnpk, Mms19, Bgb, spag, CG31612, not, MAN1, Pglym78, CG17065, S1P, CG10984, CG13896, CG13599,
Rbp1-like, CG7841, CG17658, CIAPIN1, Mvl, Noa36, CG9062, cana, SIDL, Cul1, kra, ctp, RpL37-1, CG12576, CG4186, ebi, Kdm2, Prim2, Rassf, mRpS25, ICA69, betaggt-I, Wbp2, cnn, Rpt2,
MFS15, Tmep, Myb, RtGEF, CG14561, CG42361, FBgn0028336, CG42245, CG7518, SF2, CG11035, syd, CG4404, Fbxl4, Dronc, Vps13D, CG17883, CG13994, Prosbeta2, Hip14, CG3511, Miga, CG13220, bai, Chrac-16,
RpL32, CG8728, okr, Grip84, CG42371, pzg, CG42554, CG17068, ScpX, ATPsynbeta, CG3163, Smu1, Drat, FBgn0051713, PrBP, blp, Chrac-14, LeuRS-m, sip3, wapl, Tgi, FBgn0086899, CG3065, Slimp, tty,
Cp110, sol, ko, Pp1-87B, KdelR, CG18273, CG34132, ND-SGDH, Prp31, CG4686, CG10428, AlaRS-m, ema, CG3045, Arf6, Daxx, SerRS, CG10747, CG8726, HisCl1, rudhira, CG15747, Spt7, Syt14, bic,
CG33474, Grx1, CG31729, PIG-N, Sgt1, Hsp83, abs, Vps53, armi, roq, CG14696, or, Sas-4, RpS19a, CG2608, mIF2, CG31344, tweek, mRpL22, Rho1, Mpp6, Ssdp, Sys1, heix, pug,
Cox11, usp, CG9917, CG42375, su(sable), vsg, su(Hw), Cep164, Nup37, Usp30, Adck5, Fer2LCH, CG10343, CG11825, Rip11, Nup214, Hrb87F, mRpL30, CG7044, Tsp26A, Pep, Mic26-27, CG6983, mxc, Dap160,
CG9922, CG31635, l(1)G0020, Atg1, Su(z)12, MICU3, Su(var)205, RpL18A, Vps2, ND-ASHI, CG15107, CG3760, msl-1, ND-PDSW, CG11456, ND-18, park, rnh1, lncRNA:CR30055, Hap40, Sdc, CG42372, Rab11, CG12945, CG15160,
Tsp86D, Lamtor2, r2d2, PolrMT, Gprk2, CG11151, Itgbn, CG1486, rictor, Sirt1, RpL10, Tango14, Rpn5, CG8526, mRpS18C, CG7453, CG14074, Rpp14a, Ent2, CSN4, dlp, temp, CG5880, Sin1, CG17493,
AsnRS-m, CG17768, CG4511, Flo1, mRpL39, CG1142, Septin2, nsl1, Rbm13, SH3PX1, SF1, step, FBgn0259234, Mcm2, Ccdc58, CG17816, chif, jar, l(3)neo43, CG12056, MED22, Rme-8, Chro, CG4707, Mgtor,
Hrd3, caly, CG4338, Ciz1, toc, Hel25E, crc, Crk, mdu, CG30096, CG10516, trr, CG6937, CG5708, Vamp7, PDCD-5, hiw, Polr2H, Nmnat, cdi, fal, Dhc64C, Ice1, CG31957, CPT2,
dj-1beta, Ptp69D, Capr, PolQ, Unc50, CG4025, CG34213, mRpL54, mor, Sfmbt, Polr2I, CG11200, GluProRS, Bulli, CG14965, Rich, CG6282, ND-B14.7, XNP, CG11710, CG5382, CG30015, CG17059, Nup153, Atg3,
CG8312, barr, CG4049, HERC2, lilli, Ctf4, COX7A, Bet5, anchor, Sc2, CG7988, ATP8A, Taz, mal, Rpn13, hyx, CG4942, Rok, Ada, CG3919, CG17271, Prosalpha6, fry, CG3226, TAF1C-like,
nan, CG9752, PIG-K, CG3224, CG8320, Miro, pho, Camp, CG1598, Kpc1, CG2186, RpS25, muskelin, Cdk12, htt, CG9114, Acat2, CG5174, Alp12, Lerp, CG17996, CG7183, CG15118, Las, CG17207,
CG14647, mRpL51, eEF1delta, SkpA, tth, Vav, Urm1, CG32069, m-cup, Npc1a, CG2004, JMJD6, san, NAT1, Sou, Sfxn2, IPIP, Vha36-1, vimar, Sap130, CG30105, GCS2beta, TppII, MSBP, Pgi,
FBgn0053199, CG12182, FBgn0033059, Mrtf, CG15877, CG12159, CG10053, CG34242, mRpL16, FBgn0019947, CG5989, Dmtn, Smyd5, prd1, Golgin245, sti, Acn, RpL24-like, CG14104, Pldn, Irbp18, Clc, Trmt112, pita, colt,
c(3)G, eRF1, CG12713, Nnf1a, dup, CG13392, CG33170, Top3alpha, Atxn7, Alh, CG15356, Klp10A, CG7985, asl, CG2747, CG15362, spoon, NELF-B, Smox, CG6094, SdhA, mus201, Gga, RpS23, MRG15,
Ski6, mRpL14, CG9902, CG5004, Pof, mRpL20, CG2059, Spred, ClpP, Golgin97, CG3552, Prosalpha5, CG43367, CG7071, mthl8, eIF1A, CG3448, CG2887, z, Sps1, Rcd1, psq, ix, Ppcdc, CG34126,
eIF4E1, BEAF-32, baf, cpa, Tango10, NTPase, mRpL49, DUBAI, Cht8, CG10151, Aptx, CG2260, mRpL37, Bsg, Spt6, Sec16, CG8319, Paris, kdn, mRpL17, PlexA, Sec5, CG6961, FBgn0034967, CR31054,
CG42568, CG32579, RpL34b, YME1L, nuf, Larp4B, l(3)72Dn, fdl, bin3, CG15812, FBgn0031821, CG10492, Elp6, RpLP0-like, Dus2, esc, Dref, RpL5, Tbcd, Pmi, CG2938, CG33107, IntS12, swa, Son,
Nle, Taldo, mio, nopo, Rtnl2, Abp1, Mettl4, Kdm3, CG13005, CG12096, CG14671, mh, Fem-1, bsd, CG17221, Plap, Brd7-9, msl-3, DCP2, hang, CG34348, l(3)mbt, ca, SERCA, THADA,
sba, Pdrg1, CG8578, mRpS18B, CG7139, Ssl1, CG3281, pit, Zaf1, Uba4, Ercc1, RpS15, l(3)05822, CG31800, IFT52, Hsc70-5, Sara, Patronin, CG13097, CG1789, Vps26, Deaf1, Cdc7, Trmt6, mRpS14,
CG9410, msl-2, Syx6, CG9853, FBgn0033466, CG1316, Spt, mRpL50, hay, Oga, Chchd3, CG7083, CG14818, Nadk1a, CG8097, CG1440, CG5916, ND-13B, fwe, CG8206, inaE, CG10803, Polr3H, CG33228, FBgn0036125,
CDase, CIA30, CG2246, Tpr2, Atg18b, nmdyn-D6, CG11110, CG33158, kuz, Spf30, RIOK1, FBgn0037010, CG31224, CAH3, CG4042, CG11722, Ubqn, Rcd4, CG12016, Pdp, Ankle2, Prosalpha1R, Cks85A, AP-1mu, BtbVII,
Eno, CG4282, CG15535, eIF3l, RpS6, fab1, ath, Papst2, Wdr37, CG1233, CG42380, CG9257, Prp3, CG15922, ckn, CG9231, CG3420, BuGZ, Gp93, FBgn0032361, Wdr33, CG12155, CG8314, Incenp, ncm,
MESK2, CG5281, Lasp, CG9436, CG16734, CG13085, VhaAC45, Tmem43, Clbn, pcm, CG5727, RpS8, CG17327, CG9784, bou, CG10417, hob, CG11127, CG6015, l(3)76BDm, CG32939, mnb, hd, BBS1, hrg,
srw, Nubp2, L2HGDH, CG13430, CG11857, CG7382, RpS28b, Hrb27C, brun, Rab35, CG5068, homer, CG32706, Usp10, CG5757, CG8929, l(1)G0289, drosha, ssh, mam, Ravus, RpS5a, CG2818, neur, Vps39,
CG11307, blw, Paip2, mRpL34, fbl, CG11583, Lam, CG7879, RecQ5, CG44838, Alg13, CG10898, Rs1, CG4497, frj, CG8814, CG3071, CG33969, Hr39, puml, Doa, hppy, CG3430, CG31111, mth,
CG30427, msb1l, Herp, nclb, sloth2, DCTN5-p25, lig, FBgn0041203, Pex5, CG5500, Mks1, Bug22, Epg5, CG17385, Srp54k, Orai, nero, CG18870, HSPC300, mRpL27, ocn, SmB, FBgn0035411, CG8173, CG13398,
tna, exu, CG7369, HnRNP-K, Cwc25, Pax, Sps2, HIPP1, milt, CG9485, Cul2, CG17249, CG18661, Su(var)3-7, flfl, Jra, CG2909, snama, bchs, Dph4, msk, Panx, Ttc1, Psf2, Bub1,
Hmu, cert, regucalcin, CG5080, CG16717, D12, Tmf, CG8079, Sym, Sws1, trem, mRRF2, CG15916, Nsf2, kay, cmet, Cog4, S6KL, Catsup, spn-F, Pgant6, conv, FBgn0011241, Cpsf100, Kaz,
CG34290, AlaRS, Herc4, schlank, CG5116, Coa8, RanBPM, ATPsynE, ey, Dus3, ec, CG7536, Nep1, CG6583, HtrA2, cnir, Gprk1, CG42379, mRpL11, CG31220, Txl, Srp54, Sap47, Rac1, Mcm5,
Rbbp5, icln, dmpd, Mi-2, RabGGTb, CG11007, CG31717, psidin, PCNA, CG42455, alien, Not1, mxt, CG13339, Ptip, Fpgs1, MED25, Akt, CG13018, Atac3, mIF3, CG8507, ArgRS, Tmx3, Hmgs,
PTP-ER, Dlc90F, alpha-Man-IIb, PCNA2, eca, CG8520, RPA1, Pcyt1, Agpat3, Slip1, Atg10, lqfR, Slh, Plc21C, CG34015, Grip91, cer, CG31922, CG11403, if, CG10904, CG8414, Pis, Hsc70-4, sloth1,
CG10467, LSm-4, Alg11, MagR, CG32448, CG7099, Sirt2, Mettl2, lft, Dyb, Tnpo-SR, Cpsf160, mrj, CG6191, ppk29, CG5245, lin-52, Pten, asf1, CG11839, Exd2, alpha-Man-Ia, loj
